CCNA1: innate immunity interactions
Curated in InnateDB. Organism: Homo sapiens.

EP300 interacts with CCNA1 (physical association; CCNA1 dna). chromatin immunoprecipitation assays, T cell, T-lymphocyte cell line, PMID 15286281